EC 1.1.1.59, 3-hydroxypropionate dehydrogenase (SABIO-RK enzyme)
Other names: 3-hydroxypropanoate:NAD+ oxidoreductase
Class: Oxidoreductases > Acting on the CH-OH group of donors > With NAD(+) or NADP(+) as acceptor

Reactions measured:
- NAD+ + 3-Hydroxypropanoate <-> NADH + H+ + 3-Oxopropanoate